EC 2.7.1.2: glucokinase (BRENDA) (part 2 of 3)
Reaction: ATP + D-glucose = ADP + D-glucose 6-phosphate

Protein in Methylotuvimicrobium alcaliphilum: MEALZ_0701 (G4T1H4) [Mustakhimov 2017]
Natural substrates and products in Methylotuvimicrobium alcaliphilum: ATP + D-glucose -> ADP + D-glucose 6-phosphate [Mustakhimov 2017]
Substrates and products in Methylotuvimicrobium alcaliphilum: ATP + D-glucosamine -> ADP + D-glucosamine 6-phosphate (D-glucose and D-glucosamine with nearly equal activity) [Mustakhimov 2017]; ATP + D-glucose -> ADP + D-glucose 6-phosphate (D-glucose and D-glucosamine with nearly equal activity) [Mustakhimov 2017]; fructose, xylose, galactose, sucrose, lactose, glucose-1-phosphate, glucose-6-phosphate, fructose-1-phosphate or fructose-6-phosphate as a phosphate acceptor. GTP, CTP, UTP, ADP or PPi does not serve as a phosphoryl donor [Mustakhimov 2017]
Metals and ions in Methylotuvimicrobium alcaliphilum: Mg2+ (the enzyme is Mg2+- or Mn2+-dependent. KM: 0.38 mM) [Mustakhimov 2017]; Mn2+ (the enzyme is Mg2+- or Mn2+-dependent. KM: 0.4 mM) [Mustakhimov 2017]; CuCl2, CoCl2, ZnCl2 or CaCl2 have no appreciable effect on the enzyme activity [Mustakhimov 2017]
Inhibitors (-) in Methylotuvimicrobium alcaliphilum: ADP [Mustakhimov 2017]; KCl (0.2 M, 50% loss of activity) [Mustakhimov 2017]; not affected by glucose 6-phosphate [Mustakhimov 2017]; NaCl (0.8 M, 50% loss of activity) [Mustakhimov 2017]
Ki in Methylotuvimicrobium alcaliphilum: 2.34 mM for ADP (pH 9.5, 30°C) [Mustakhimov 2017]
KM in Methylotuvimicrobium alcaliphilum: 0.32 mM for D-glucose (pH 9.5, 30°C) [Mustakhimov 2017]; 0.37 mM for ATP (pH 9.5, 30°C) [Mustakhimov 2017]; 1.1 mM for D-glucosamine (pH 9.5, 30°C) [Mustakhimov 2017]
kcat in Methylotuvimicrobium alcaliphilum: 252.8 s-1 for ATP (pH 9.5, 30°C) [Mustakhimov 2017]; 257.7 s-1 for D-glucose (pH 9.5, 30°C) [Mustakhimov 2017]; 293.5 s-1 for D-glucosamine (pH 9.5, 30°C) [Mustakhimov 2017]
kcat/KM in Methylotuvimicrobium alcaliphilum: 266.8 mM-1 s-1 for D-glucosamine (pH 9.5, 30°C) [Mustakhimov 2017]; 683.2 mM-1 s-1 for ATP (pH 9.5, 30°C) [Mustakhimov 2017]; 805.3 mM-1 s-1 for D-glucose (pH 9.5, 30°C) [Mustakhimov 2017]
Function in Methylotuvimicrobium alcaliphilum: malfunction (chromosomal deletion of the glk gene resulted in a loss of glucokinase activity and retardation of growth as well as in a decrease of intracellular glycogen content) [Mustakhimov 2017]; metabolism (the enzyme implicated in the regulation of glycogen biosynthesis and degradation in an obligate methanotroph) [Mustakhimov 2017]
Subunits in Methylotuvimicrobium alcaliphilum: homodimer (2 * 35000, SDS-PAGE) [Mustakhimov 2017]
Molecular weight in Methylotuvimicrobium alcaliphilum: 70000 Da (gradient electrophoresis) [Mustakhimov 2017]
pH optimum in Methylotuvimicrobium alcaliphilum: 9.5 [Mustakhimov 2017]
Temperature optimum in Methylotuvimicrobium alcaliphilum: 60 °C [Mustakhimov 2017]
Cloning in Methylotuvimicrobium alcaliphilum: heterologous expression in Escherichia coli BL21 (DE3) as a C-terminal His6 version in an IPTG-inducible expression vector [Mustakhimov 2017]
Names used in Methylotuvimicrobium alcaliphilum: glk [Mustakhimov 2017]

Protein in Shewanella woodyi: Swoo_3662 (B1KD89), galK (B1KDE7), galK (B1KRG2) (galK (B1KDE7): cf. EC 2.7.1.2; galK (B1KRG2): cf. EC 2.7.1.6) [Conway 2018]
Substrates and products in Shewanella woodyi: ATP + D-glucose -> ADP + D-glucose 6-phosphate [Conway 2018]
Metals and ions in Shewanella woodyi: Co2+ (activates, less efficient than Mg2+) [Conway 2018]; Mg2+ (clear requirement for a divalent metal ion and a strong preference for Mg2+) [Conway 2018]; Mn2+ (activates, less efficient than Mg2+) [Conway 2018]
Inhibitors (-) in Shewanella woodyi: EDTA [Conway 2018]
KM in Shewanella woodyi: 0.9 mM for D-glucose (pH 7.5, 37°C) [Conway 2018]; 3.9 mM for D-glucose (pH 7.5, 37°C) [Conway 2018]; 19 mM for D-glucose (pH 7.5, 37°C) [Conway 2018]
kcat in Shewanella woodyi: 0.058 s-1 for D-glucose (pH 7.5, 37°C) [Conway 2018]; 0.21 s-1 for D-glucose (pH 7.5, 37°C) [Conway 2018]; 0.67 s-1 for D-glucose (pH 7.5, 37°C) [Conway 2018]
kcat/KM in Shewanella woodyi: 0.01 mM-1 s-1 for D-glucose (pH 7.5, 37°C) [Conway 2018]; 0.014 mM-1 s-1 for D-glucose (pH 7.5, 37°C) [Conway 2018]; 0.74 mM-1 s-1 for D-glucose (pH 7.5, 37°C) [Conway 2018]
pH optimum in Shewanella woodyi: 8 [Conway 2018]
pH range in Shewanella woodyi: 4.5-8.5 (pH 4.5: about 45% of maximal activity, pH 8.5: about 45% of maximal activity) [Conway 2018]; 6-8.5 (pH 6.0: about 55% of maximal activity, pH 8.5: about 40% of maximal activity) [Conway 2018]; 6.5-8.5 (pH 6.5: about 55% of maximal activity, pH 8.5: about 55% of maximal activity) [Conway 2018]
Temperature optimum in Shewanella woodyi: 37 °C [Conway 2018]; 42 °C [Conway 2018]
Temperature range in Shewanella woodyi: 25-45 °C (25°C: about 60% of maximal activity, 45°C: about 40% of maximal activity) [Conway 2018]; 25-45 °C (25°C: about 65% of maximal activity, 45°C: about 80% of maximal activity) [Conway 2018]; 25-50 °C (25°C: about 45% of maximal activity, 50°C: about 25% of maximal activity) [Conway 2018]
Cloning in Shewanella woodyi: expression in Escherichia coli BL21 (DE3) [Conway 2018]
Names used in Shewanella woodyi: Sw0678 [Conway 2018]; Sw2155 [Conway 2018]; Sw3773 [Conway 2018]

Protein in Paracoccus versutus: A2 [Klein 1986]
Natural substrates and products in Paracoccus versutus: ATP + D-glucose -> ADP + D-glucose 6-phosphate [Klein 1986]
Substrates and products in Paracoccus versutus: ATP + D-glucose -> ADP + D-glucose 6-phosphate (ATP is the most efficient phosphoryl donor) [Klein 1986]; CTP + D-glucose -> CDP + D-glucose 6-phosphate [Klein 1986]; ITP + D-glucose -> IDP + D-glucose 6-phosphate (30% of the activity with ATP) [Klein 1986]; less than 10% of the activity with ATP: TTP [Klein 1986]; UTP + D-glucose -> UDP + D-glucose 6-phosphate (12% of the activity with ATP) [Klein 1986]
Metals and ions in Paracoccus versutus: Cd2+ (can partially replace Mn2+ in activation) [Klein 1986]; Co2+ (38.5% of the activity with Mn2+) [Klein 1986]; Mg2+ (Km: 0.27 mM) [Klein 1986]; Mg2+ (absolute requirement for divalent cation, 78% of the activity with Mn2+) [Klein 1986]; Mn2+ (absolute requirement for divalent cation, Mn2+ most effective) [Klein 1986]; Ni2+ (can partially replace Mn2+ in activation) [Klein 1986]
Inhibitors (-) in Paracoccus versutus: N-acetylglucosamine (weak) [Klein 1986]
KM in Paracoccus versutus: 0.78 mM for ATP [Klein 1986]; 0.86 mM for D-glucose [Klein 1986]
Specific activity in Paracoccus versutus: 74.9 µmol/min/mg [Klein 1986]
Molecular weight in Paracoccus versutus: 67500 Da (density gradient centrifugation) [Klein 1986]
pH optimum in Paracoccus versutus: 7.8 [Klein 1986]
Temperature optimum in Paracoccus versutus: 20-25 °C [Klein 1986]
Thermal stability in Paracoccus versutus: glucose or DTT protects against thermal inactivation at 25°C [Klein 1986]; 25 °C (48 h, with glucose and DTT stable, unstable without) [Klein 1986]; 55 °C (1 min, complete loss of activity) [Klein 1986]
Stability in Paracoccus versutus: glucose or DTT protects against thermal inactivation at 25°C [Klein 1986]
Storage in Paracoccus versutus: -20°C, stable for 4 weeks [Klein 1986]

Protein in Escherichia coli K-12: several strains [Miller 2004]
Natural substrates and products in Escherichia coli K-12: ATP + D-glucose -> ADP + D-glucose 6-phosphate [Miller 2004]
Substrates and products in Escherichia coli K-12: recombinant enzymes NanK and YajF also utilize N-acetyl-D-mannosamine and D-fructose as substrates, respectively [Miller 2004]
Cofactors in Escherichia coli K-12: ATP [Miller 2004]
Metals and ions in Escherichia coli K-12: Mg2+ [Miller 2004]
KM in Escherichia coli K-12: 0.076 mM for D-glucose (recombinant Glk, pH 7.6, 25°C) [Miller 2004]; 0.26 mM for ATP (recombinant Glk, pH 7.6, 25°C) [Miller 2004]; 0.31 mM for D-glucose (recombinant YajF, pH 7.6, 25°C) [Miller 2004]; 0.51 mM for ATP (recombinant YajF, pH 7.6, 25°C) [Miller 2004]; 2.9 mM for ATP (recombinant NanK, pH 7.6, 25°C) [Miller 2004]; 3.4 mM for ATP (recombinant YcfX, pH 7.6, 25°C) [Miller 2004]; 3.8 mM for D-glucose (recombinant YcfX, pH 7.6, 25°C) [Miller 2004]; 18 mM for D-glucose (recombinant NanK, pH 7.6, 25°C) [Miller 2004]
kcat in Escherichia coli K-12: 9.1 s-1 for D-glucose (recombinant NanK, pH 7.6, 25°C) [Miller 2004]; 9.2 s-1 for D-glucose (recombinant YcfX, pH 7.6, 25°C) [Miller 2004]; 12 s-1 for D-glucose (recombinant Glk, pH 7.6, 25°C) [Miller 2004]; 410 s-1 for D-glucose (recombinant Glk, pH 7.6, 25°C) [Miller 2004]
Localisation in Escherichia coli K-12: soluble [Miller 2004]
Variants in Escherichia coli K-12: construction of an enzyme-deficient glk mutant strain BM5340(DE3), the mutant strain can be complemented by expression of Escherichia coli genes nanK, yajF, and ycfX, which express proteins with 4fold lower glucokinase activity and ambiguous substrate specificities, overview [Miller 2004]
pH optimum in Escherichia coli K-12: 7.6 (assay at) [Miller 2004]
Temperature optimum in Escherichia coli K-12: 25 °C (assay at) [Miller 2004]
Cloning in Escherichia coli K-12: expression of genes nanK, yajF, and ycfX in glk-deficient mutant strain BM5340(DE3) [Miller 2004]
Names used in Escherichia coli K-12: glk [Miller 2004]

Protein in Escherichia coli: studied in [Arora 1995]; K-12 [Meyer 1997]; glk (P0A6V9) [Lunin 2004]
Reaction and mechanism in Escherichia coli: ATP + D-glucose = ADP + D-glucose 6-phosphate (catalytic mechanism, substrate D-glucose interacts with Asn99, Asp100, Glu157, His160, and Glu187) [Lunin 2004]
Natural substrates and products in Escherichia coli: ATP + D-glucose -> ADP + D-glucose 6-phosphate [Arora 1995, Meyer 1997, Lunin 2004]
Substrates and products in Escherichia coli: ATP + D-glucose -> ADP + D-glucose 6-phosphate (specific for D-glucose, substrate binding site structure) [Lunin 2004]
Cofactors in Escherichia coli: ATP (dependent on, binding site structure) [Lunin 2004]
KM in Escherichia coli: 0.15 mM for D-glucose [Arora 1995]; 0.5 mM for ATP [Arora 1995]; 0.78 mM for D-glucose (pH 7.65) [Meyer 1997]; 3.76 mM for ATP (pH 7.65) [Meyer 1997]
Specific activity in Escherichia coli: 158 µmol/min/mg [Meyer 1997]
Subunits in Escherichia coli: x * 47000, SDS-PAGE [Arora 1995]; x * 35000, SDS-PAGE, overexpressed enzyme [Meyer 1997]; dimer (homodimer, crystal structure determination) [Lunin 2004]; the active site is located in a deep cleft between the 2 domains of each subunit, monomer and dimer structures, overview [Lunin 2004]
Molecular weight in Escherichia coli: 47000 Da (x * 47000, SDS-PAGE) [Arora 1995]; 35000 Da (x * 35000, SDS-PAGE, overexpressed enzyme) [Meyer 1997]
Crystal structure in Escherichia coli: purified recombinant selenomethionine-labeled enzyme free or in complex with D-glucose, hanging drop vapour diffusion method, 0.002 ml enzyme solution containing 6.8 mg/ml protein mixed with 0.004 ml reservoir solution containing 0.1 M Tris-HCl, pH 8.5, 0.2 M MgCl2, and 1.7 M ammonium sulfate for the apo-enzyme or 18.5-20% PEG 6000 with 2 mM D-glucose and 2-3 mM ADP for the glucose-bound enzyme, X-ray diffraction structure determination and analysis at 2.3-2.2 A resolution [Lunin 2004]
Cloning in Escherichia coli: overexpression in Escherichia coli UE79 [Meyer 1997]; gene glk, expression of His-tagged enzyme in strain BL21(DE3) [Lunin 2004]
Purification in Escherichia coli: recombinant His-tagged enzyme from strain BL21(DE3) by nickel affinity chromatography [Lunin 2004]

Protein in Bacillus subtilis: glcK (P54495) [Mesak 2004]
Reaction and mechanism in Bacillus subtilis: ATP + D-glucose = ADP + D-glucose 6-phosphate (the enzyme activity requires 3 cysteine residues C175, C177, and C182 within the motif CXCGX(2)GCXE that discriminates microbial glucokinases into two lineages) [Mesak 2004]
Natural substrates and products in Bacillus subtilis: ATP + D-glucose -> ADP + D-glucose 6-phosphate [Mesak 2004]
Cofactors in Bacillus subtilis: ATP (dependent on) [Mesak 2004]
Variants in Bacillus subtilis: C166A (site-directed mutagenesis, mutant shows activity similar to the wild-type enzyme) [Mesak 2004]; C175A (site-directed mutagenesis, inactive active site residue mutant) [Mesak 2004]; C177A (site-directed mutagenesis, inactive active site residue mutant) [Mesak 2004]; C182A (site-directed mutagenesis, inactive active site residue mutant) [Mesak 2004]; C282A (site-directed mutagenesis, mutant shows slightly increased enzyme activity compared to the wild-type enzyme, conformational changes different from the wild-type enzyme, overview) [Mesak 2004]; C321A (site-directed mutagenesis, mutant shows 5fold increased enzyme activity compared to the wild-type enzyme, conformational changes different from the wild-type enzyme, overview) [Mesak 2004]; D10K (site-directed mutagenesis, ATP binding site mutant, inactive mutant) [Mesak 2004]
Subunits in Bacillus subtilis: dimer (2 * 35200, about, mass spectrometry, 2 * 35000, recombinant enzyme, PAGE under oxidative conditions or SDS-PAGE in absence of reductants, the wild-type and mutant enzymes occur as both monomer and homodimer) [Mesak 2004]; monomer (1 * 35200, about, mass spectrometry, 1 * 35000, recombinant enzyme, PAGE under reducing conditions or SDS-PAGE in absence of reductants, the wild-type and mutant enzymes occur as both monomer and homodimer) [Mesak 2004]
Molecular weight in Bacillus subtilis: 35000 Da (recombinant enzyme, oxidative conditions, PAGE, the wild-type and mutant enzymes occur as both monomer and homodimer) [Mesak 2004]; 35200 Da (recombinant enzyme, about, mass spectrometry, 2 peaks) [Mesak 2004]; 70000 Da (recombinant enzyme, oxidative conditions, PAGE, the wild-type and mutant enzymes occur as both monomer and homodimer) [Mesak 2004]; 70400 Da (recombinant enzyme, about, mass spectrometry, 2 peaks) [Mesak 2004]
pH optimum in Bacillus subtilis: 7.5 (assay at) [Mesak 2004]
Temperature optimum in Bacillus subtilis: 32 °C (assay at) [Mesak 2004]
Cloning in Bacillus subtilis: gene glcK, phylogenetic analysis and tree, functional complementation of enzyme-deficient Escherichia coli strain UE26, overexpression of His-tagged wild-type and mutant enzymes in Escherichia coli strain RB791 as soluble proteins [Mesak 2004]
Purification in Bacillus subtilis: recombinant His-tagged wild-type and mutant enzymes from Escherichia coli strain RB791 by nickel affinity chromatography [Mesak 2004]
Names used in Bacillus subtilis: GlcK [Mesak 2004]

Protein in Pyrobaculum calidifontis: Pcal_1032 (A3MUZ0) [Bibi 2018]
Natural substrates and products in Pyrobaculum calidifontis: ATP + D-glucose -> ADP + D-glucose 6-phosphate [Bibi 2018]
Substrates and products in Pyrobaculum calidifontis: ATP + D-fructose -> ADP + D-fructose 6-phosphate (at 70% of the activity as compared to D-glucose) [Bibi 2018]; ATP + D-galactose -> ADP + D-galactose (at 11% of the activity as compared to D-glucose) [Bibi 2018]; ATP + D-glucose -> ADP + D-glucose 6-phosphate (the enzyme phosphorylates various hexoses with a marked preference for glucose. ATP is the most preferred phosphoryl group donor. No activity with ADP or AMP as phosphoryl group donor) [Bibi 2018]; ATP + D-mannose -> ADP + D-mannose 6-phosphate (at 30% of the activity as compared to D-glucose) [Bibi 2018]; ATP + D-sorbitol -> ADP + ? (at 10% of the activity as compared to D-glucose) [Bibi 2018]
KM in Pyrobaculum calidifontis: 0.66 mM for D-glucose (pH 8.5, 50°C) [Bibi 2018]; 0.9 mM for ATP (pH 8.5, 50°C) [Bibi 2018]
kcat in Pyrobaculum calidifontis: 289 s-1 for D-glucose (pH 8.5, 50°C) [Bibi 2018]
kcat/KM in Pyrobaculum calidifontis: 437 mM-1 s-1 for D-glucose (pH 8.5, 50°C) [Bibi 2018]
Subunits in Pyrobaculum calidifontis: monomer (1 * 31573, calculated from sequence) [Bibi 2018]
Molecular weight in Pyrobaculum calidifontis: 31000 Da (gel filtration) [Bibi 2018]; 31573 Da (calculated from sequence) [Bibi 2018]
pH optimum in Pyrobaculum calidifontis: 8.5 [Bibi 2018]
Temperature optimum in Pyrobaculum calidifontis: 95 °C [Bibi 2018]
pI in Pyrobaculum calidifontis: 4.64 (calculated from sequence) [Bibi 2018]
Thermal stability in Pyrobaculum calidifontis: 100 °C (half-life: 25 min) [Bibi 2018]
Stability in Pyrobaculum calidifontis: highly stable in the presence of denaturants [Bibi 2018]
Organic solvents in Pyrobaculum calidifontis: guanidine-HCl (no significant change in the CD spectra and enzyme activity after overnight incubation in the presence of 8 M urea or 1 M guanidinium chloride) [Bibi 2018]; urea (no significant change in the CD spectra and enzyme activity after overnight incubation in the presence of 8 M urea or 1 M guanidinium chloride) [Bibi 2018]
Cloning in Pyrobaculum calidifontis: expression in Escherichia coli. Expression of the gene is low resulting in a poor yield of the recombinant protein. A single site directed mutation in Pcal_1032 gene (Nucleotide G at position 11 is replaced by A), without altering the amino acid sequence, results in approximately tenfold higher expression [Bibi 2018]

Protein in Pseudomonas putida: and isogenic mutant strains, gene glk [del Castillo 2007a]; studied in [del Castillo 2007b]
Natural substrates and products in Pseudomonas putida: ATP + D-glucose -> ADP + D-glucose 6-phosphate (the enzyme initiates the intracellular glucose catabolism/metabolism, overview) [del Castillo 2007a]; ATP + D-glucose -> ADP + D-glucose 6-phosphate [del Castillo 2007b]
Substrates and products in Pseudomonas putida: ATP + D-glucose -> ADP + D-glucose 6-phosphate [del Castillo 2007a]
Cofactors in Pseudomonas putida: ATP [del Castillo 2007a, del Castillo 2007b]
Activators (+) in Pseudomonas putida: the enzyme is 2.12fold induced by growth on glucose compared to citrate [del Castillo 2007a]
Inhibitors (-) in Pseudomonas putida: catabolite repression of the glucokinase pathway and the TOL pathway is triggered by two different catabolite repression systems, repression of the glucokinase pathway is channeled through Crc [del Castillo 2007b]
Specific activity in Pseudomonas putida: activity of the enzyme in isogenic mutants with mutations in the glucose metabolism network, overview [del Castillo 2007a]; 0.0018 µmol/min/mg (strain KT2440, grown on citrate) [del Castillo 2007a]; 0.0211 µmol/min/mg (strain KT2440, grown on glucose) [del Castillo 2007a]; determination of glucokinase activity in glucose metabolism, KT2440 metabolizes glucose and toluene simultaneously, the effect of toluene on glucose metabolism is directed to the glucokinase branch repressing glucokinase activity, overview [del Castillo 2007b]; 0.0164 µmol/min/mg (strain KT440 in presence of glucose and toluene) [del Castillo 2007b]; 0.0273 µmol/min/mg (strain KT440 in presence of glucose) [del Castillo 2007b]
Localisation in Pseudomonas putida: cytoplasm [del Castillo 2007a]
Variants in Pseudomonas putida: site-specific homologous inactivation of gene glk to construct a mutant strain, activity of the enzyme in isogenic mutants with mutations in the glucose metabolism network, glk mutants exhibit a lower total carbon consumption rate than the parental strain, overview [del Castillo 2007a]
pH optimum in Pseudomonas putida: 7 (assay at) [del Castillo 2007a]
Temperature optimum in Pseudomonas putida: 30 °C (assay at) [del Castillo 2007a, del Castillo 2007b]
Cloning in Pseudomonas putida: gene glk is organized in gene clusters, transcriptomic analysis of KT2440 in response to glucose, overview [del Castillo 2007a]
Names used in Pseudomonas putida: glk [del Castillo 2007a, del Castillo 2007b]

Protein in Aeropyrum pernix: studied in [Sakuraba 2003]
Natural substrates and products in Aeropyrum pernix: ATP + D-glucose -> ADP + D-glucose 6-phosphate [Sakuraba 2003]
Substrates and products in Aeropyrum pernix: ATP + 2-deoxy-D-glucose -> ADP + 2-deoxy-D-glucose 6-phosphate (no reaction with the recombinant enzyme) [Sakuraba 2003]; ATP + D-fructose -> ADP + D-fructose 6-phosphate (no reaction with the recombinant enzyme) [Sakuraba 2003]; ATP + D-glucosamine -> ADP + D-glucosamine 6-phosphate (no reaction with the recombinant enzyme) [Sakuraba 2003]; ATP + D-mannose -> ADP + D-mannose 6-phosphate (no reaction with the recombinant enzyme) [Sakuraba 2003]; GTP + D-glucose -> GDP + D-glucose 6-phosphate (no reaction with the recombinant enzyme) [Sakuraba 2003]; ITP + D-glucose -> IDP + D-glucose 6-phosphate [Sakuraba 2003]; UTP + D-glucose -> UDP + D-glucose 6-phosphate (no reaction with the recombinant enzyme) [Sakuraba 2003]
Metals and ions in Aeropyrum pernix: Ca2+ [Sakuraba 2003]; Mg2+ [Sakuraba 2003]
KM in Aeropyrum pernix: 0.054 mM for D-glucose (50°C, pH 8) [Sakuraba 2003]; 0.5 mM for ATP (50°C, pH 8) [Sakuraba 2003]
Specific activity in Aeropyrum pernix: 47.2 µmol/min/mg (recombinant protein) [Sakuraba 2003]
Molecular weight in Aeropyrum pernix: 35000 Da (gel filtration) [Sakuraba 2003]
pH optimum in Aeropyrum pernix: 8 [Sakuraba 2003]
Thermal stability in Aeropyrum pernix: 70 °C (full activity after 10 min) [Sakuraba 2003]; 100 °C (retains 65% of activity after 10 min) [Sakuraba 2003]
Cloning in Aeropyrum pernix: expression in Escherichia coli [Sakuraba 2003]

Protein in Leishmania major: LMJF_36_2320 (Q4Q1I9) [Caceres 2007]
Substrates and products in Leishmania major: ATP + D-glucose -> ADP + D-glucose 6-phosphate (enzyme is only able to phosphorylate glucose) [Caceres 2007]
KM in Leishmania major: 0.35 mM for ATP [Caceres 2007]; 2.5-5 mM for D-glucose (recombinant enzyme without His6) [Caceres 2007]; 3.3 mM for D-glucose (recombinant (His)6-tagged enzyme) [Caceres 2007]
kcat in Leishmania major: 317 s-1 for ATP [Caceres 2007]; 317 s-1 for D-glucose [Caceres 2007]
Localisation in Leishmania major: glycosome [Caceres 2007]
Source tissue in Leishmania major: promastigote [Caceres 2007]
Subunits in Leishmania major: x * 46000, the enzyme may occur as a monomer or dimer, dependent on the protein concentration, SDS-PAGE [Caceres 2007]
Molecular weight in Leishmania major: 46000 Da (x * 46000, the enzyme may occur as a monomer or dimer, dependent on the protein concentration, SDS-PAGE) [Caceres 2007]; 49000 Da (monomer, gel filtration) [Caceres 2007]; 86000 Da (dimer, gel filtration) [Caceres 2007]
pH optimum in Leishmania major: 8.5-9 [Caceres 2007]
Cloning in Leishmania major: expression in Escherichia coli [Caceres 2007]
Purification in Leishmania major: recombinant enzyme [Caceres 2007]
Names used in Leishmania major: LmGlcK [Caceres 2007]

Protein in Caldanaerobacter subterraneus subsp. tengcongensis: NagC (Q8RDE9) [Qian 2013]
Substrates and products in Caldanaerobacter subterraneus subsp. tengcongensis: ADP + D-glucose -> AMP + D-glucose 6-phosphate (3% of the velocity with ATP) [Qian 2013]; ATP + D-fructose -> ADP + D-fructose 6-phosphate (3% of the velocity with D-glucose) [Qian 2013]; ATP + D-glucose -> ADP + D-glucose 6-phosphate [Qian 2013]; ATP + D-mannose -> ADP + D-mannose 6-phosphate (99% of the velocity with D-glucose) [Qian 2013]; CTP + D-glucose -> CDP + D-glucose 6-phosphate (38% of the velocity with ATP) [Qian 2013]; no substrate: N-acetyl-D-glucosamine, D-galactose [Qian 2013]
Metals and ions in Caldanaerobacter subterraneus subsp. tengcongensis: Ca2+ (13.4% of the activity with Mg2+) [Qian 2013]; Cu2+ (0.4% of the activity with Mg2+) [Qian 2013]; Mg2+ (required, best activating cation) [Qian 2013]
KM in Caldanaerobacter subterraneus subsp. tengcongensis: 2.4 mM for D-glucose (pH 8.0, 75°C) [Qian 2013]
Function in Caldanaerobacter subterraneus subsp. tengcongensis: metabolism (the abundance enzme is attenuated when culture temperature is elevated and is almost undetectable at 80°C. The glucokinase interacts with heat shock protein HSP60 at 60°C and 75°C) [Qian 2013]
pH optimum in Caldanaerobacter subterraneus subsp. tengcongensis: 8 [Qian 2013]
Temperature optimum in Caldanaerobacter subterraneus subsp. tengcongensis: 75 °C [Qian 2013]
Names used in Caldanaerobacter subterraneus subsp. tengcongensis: NagC [Qian 2013]; TTE0090 [Qian 2013]

Protein in Dictyostelium discoideum: studied in [Baumann 1969]
Natural substrates and products in Dictyostelium discoideum: ATP + D-glucose -> ADP + D-glucose 6-phosphate [Baumann 1969]
Substrates and products in Dictyostelium discoideum: ATP + D-glucose -> ADP + D-glucose 6-phosphate (highly specific for D-glucose) [Baumann 1969]; not: mannose, fructose, 2-deoxyglucose, UTP, ITP, GTP [Baumann 1969]
Metals and ions in Dictyostelium discoideum: Mg2+ (completely dependent on presence of Mg2+) [Baumann 1969]
Inhibitors (-) in Dictyostelium discoideum: ADP [Baumann 1969]; D-glucose 6-phosphate (competitive inhibitor to glucose and noncompetitive to ATP) [Baumann 1969]; not: glucose or ATP up to 15 mM, mannose, fructose, 2-deoxyglucose, GDP, IDP, CDP, UDP, adenosine monophosphate, deoxyadenosine monophosphate, 3',5'-adenosine monophosphate, inorganic phosphate [Baumann 1969]
KM in Dictyostelium discoideum: 0.12 mM for D-glucose (20°C pH 7) [Baumann 1969]; 1.1 mM for ATP (20°C pH 7) [Baumann 1969]
Specific activity in Dictyostelium discoideum: 0.51 µmol/min/mg [Baumann 1969]
pH optimum in Dictyostelium discoideum: 7 (assay at) [Baumann 1969]; 7.5 [Baumann 1969]
pH range in Dictyostelium discoideum: 6-9 (pH 6.0: about 55% of activity maximum, pH 9.0: about 75% of activity maximum) [Baumann 1969]
Temperature optimum in Dictyostelium discoideum: 20 °C (assay at) [Baumann 1969]

Protein in Kluyveromyces lactis: GLK1 (Q6CUZ3) [Zak 2019]
Substrates and products in Kluyveromyces lactis: ATP + D-glucose -> ADP + D-glucose 6-phosphate (no activity with fructose) [Zak 2019]
Inhibitors (-) in Kluyveromyces lactis: ATP (the enzyme exists in two states with different catalytic activity, with an apparent transition point at 0.045 mM ATP. At higher ATP concentrations, strong inhibition takes place) [Zak 2019]
KM in Kluyveromyces lactis: 0.08 mM for D-glucose (pH and temperature not specified in the publication) [Zak 2019]; 0.15 mM for ATP (pH and temperature not specified in the publication) [Zak 2019]
kcat in Kluyveromyces lactis: 150 s-1 for D-glucose (pH and temperature not specified in the publication) [Zak 2019]; 400 s-1 for ATP (pH and temperature not specified in the publication) [Zak 2019]
Function in Kluyveromyces lactis: metabolism (the enzyme is an essential component required for glucose signaling) [Zak 2019]
Thermal stability in Kluyveromyces lactis: 41.9 °C (unfolding temperature in thermal shift assay) [Zak 2019]; 53.6 °C (unfolding temperature in Tycho analysis) [Zak 2019]
Crystal structure in Kluyveromyces lactis: the enzyme is crystallized in an apo form. Sitting-drop vapor diffusion at room temperature [Zak 2019]
Cloning in Kluyveromyces lactis: the KLLA0C01155g gene is codon optimized for improved expression in Escherichia coli. Expression in Escherichia coli BL21 (DE3) [Zak 2019]
Names used in Kluyveromyces lactis: KlGlk1 [Zak 2019]; KLLA0C01155g [Zak 2019]

Protein in Streptomyces peucetius subsp. caesius: no isozymes [Imriskova 2005]
Reaction and mechanism in Streptomyces peucetius subsp. caesius: ATP + D-glucose = ADP + D-glucose 6-phosphate (rapid equilibrium-ordered bi bi sequential mechanism, formation of a ternary complex of enzyme-D-glucose-MgATP2-) [Imriskova 2005]
Natural substrates and products in Streptomyces peucetius subsp. caesius: ATP + D-glucose -> ADP + D-glucose 6-phosphate [Imriskova 2005]
Substrates and products in Streptomyces peucetius subsp. caesius: comparison of the biochemical properties to those of the enzyme from Streptomyces coelicolor [Imriskova 2005]
Cofactors in Streptomyces peucetius subsp. caesius: ATP (as MgATP2-) [Imriskova 2005]
Metals and ions in Streptomyces peucetius subsp. caesius: Mg2+ (as MgATP2-) [Imriskova 2005]
KM in Streptomyces peucetius subsp. caesius: kinetic mechanism [Imriskova 2005]
Specific activity in Streptomyces peucetius subsp. caesius: 1.09 µmol/min/mg (purified enzyme, Vmax) [Imriskova 2005]
Localisation in Streptomyces peucetius subsp. caesius: cytosol (over 96% of the enzyme content in the cell) [Imriskova 2005]
Subunits in Streptomyces peucetius subsp. caesius: dimer [Imriskova 2005]; tetramer (unstable form, rapid dissociation to dimers) [Imriskova 2005]
Temperature optimum in Streptomyces peucetius subsp. caesius: 42 °C [Imriskova 2005]
Names used in Streptomyces peucetius subsp. caesius: glk [Imriskova 2005]

Protein in Streptomyces coelicolor: glkA (P0A4E1) (no isozymes) [Imriskova 2005]
Reaction and mechanism in Streptomyces coelicolor: ATP + D-glucose = ADP + D-glucose 6-phosphate (rapid equilibrium-ordered bi bi sequential mechanism, formation of a ternary complex of enzyme-D-glucose-MgATP2-) [Imriskova 2005]
Natural substrates and products in Streptomyces coelicolor: ATP + D-glucose -> ADP + D-glucose 6-phosphate [Imriskova 2005]
Substrates and products in Streptomyces coelicolor: comparison of the biochemical properties to those of the enzyme from Streptomyces peucetius var. caesius [Imriskova 2005]
Cofactors in Streptomyces coelicolor: ATP (as MgATP2-) [Imriskova 2005]
Metals and ions in Streptomyces coelicolor: Mg2+ (as MgATP2-) [Imriskova 2005]
KM in Streptomyces coelicolor: kinetic mechanism [Imriskova 2005]
Specific activity in Streptomyces coelicolor: 1.67 µmol/min/mg (purified enzyme, Vmax) [Imriskova 2005]
Localisation in Streptomyces coelicolor: cytosol (over 96% of the enzyme content in the cell) [Imriskova 2005]
Subunits in Streptomyces coelicolor: tetramer (stable form) [Imriskova 2005]
Temperature optimum in Streptomyces coelicolor: 33 °C [Imriskova 2005]
Names used in Streptomyces coelicolor: glk [Imriskova 2005]

References:
[Baumann 1969] Baumann, P. Glucokinase of Dictyostelium discoideum (1969), Biochemistry, 8, 5011-5015.
[Klein 1986] Klein, D.P.; Charles, A.M. Purification and physical properties of glucokinase from Thiobacillus versutus (A2) (1986), Can. J. Microbiol., 32, 937-941.
[Sakuraba 2003] Sakuraba, H.; Mitani, Y.; Goda, S.; Kawarabayasi, Y.; Ohshima, T. Cloning, expression, and characterization of the first archaeal ATP-dependent glucokinase from aerobic hyperthermophilic archaeon Aeropyrum pernix (2003), J. Biochem., 133, 219-224.
[Arora 1995] Arora, K.K.; Pedersen, P.L. Glucokinase of Escherichia coli: induction in response to the stress of overexpressing foreign proteins (1995), Arch. Biochem. Biophys., 319, 574-579.
[Meyer 1997] Meyer, D.; Schneider-Fresenius, C.; Horlacher, R.; Peist, R.; Boos, W. Molecular characterization of glucokinase from Escherichia coli K-12 (1997), J. Bacteriol., 179, 1298-1306.
[Miller 2004] Miller, B.G.; Raines, R.T. Identifying latent enzyme activities: substrate ambiguity within modern bacterial sugar kinases (2004), Biochemistry, 43, 6387-6392.
[Mesak 2004] Mesak, L.R.; Mesak, F.M.; Dahl, M.K. Bacillus subtilis GlcK activity requires cysteines within a motif that discriminates microbial glucokinases into two lineages (2004), BMC Microbiol., 4, 6-13.
[Lunin 2004] Lunin, V.V.; Li, Y.; Schrag, J.D.; Iannuzzi, P.; Cygler, M.; Matte, A. Crystal structures of Escherichia coli ATP-dependent glucokinase and its complex with glucose (2004), J. Bacteriol., 186, 6915-6927.
[Imriskova 2005] Imriskova, I.; Arreguin-Espinosa, R.; Guzman, S.; Rodriguez-Sanoja, R.; Langley, E.; Sanchez, S. Biochemical characterization of the glucose kinase from Streptomyces coelicolor compared to Streptomyces peucetius var. caesius (2005), Res. Microbiol., 156, 361-366.
[del Castillo 2007a] del Castillo, T.; Ramos, J.L.; Rodriguez-Herva, J.J.; Fuhrer, T.; Sauer, U.; Duque, E. Convergent peripheral pathways catalyze initial glucose catabolism in Pseudomonas putida: genomic and flux analysis (2007), J. Bacteriol., 189, 5142-5152.
[del Castillo 2007b] del Castillo, T.; Ramos, J.L. Simultaneous catabolite repression between glucose and toluene metabolism in Pseudomonas putida is channeled through different signaling pathways (2007), J. Bacteriol., 189, 6602-6610.
[Caceres 2007] Caceres, A.J.; Quinones, W.; Gualdron, M.; Cordeiro, A.; Avilan, L.; Michels, P.A.; Concepcion, J.L. Molecular and biochemical characterization of novel glucokinases from Trypanosoma cruzi and Leishmania spp (2007), Mol. Biochem. Parasitol., 156, 235-245.
[Qian 2013] Qian, Z.; Zhao, J.; Bai, X.; Tong, W.; Chen, Z.; Wei, H.; Wang, Q.; Liu, S. Thermal stability of glucokinases in Thermoanaerobacter tengcongensis (2013), BioMed Res. Int., 2013, 646539.
[Mustakhimov 2017] Mustakhimov, I.I.; Rozova, O.N.; Solntseva, N.P.; Khmelenina, V.N.; Reshetnikov, A.S.; Trotsenko, Y.A. The properties and potential metabolic role of glucokinase in halotolerant obligate methanotroph Methylomicrobium alcaliphilum 20Z (2017), Antonie van Leeuwenhoek, 110, 375-386 .
[Conway 2018] Conway, L.P.; Liu, F.F.; Li, Q.; Voglmeir, J. The Shewanella woodyi galactokinase pool phosphorylates glucose at the 6-position (2018), Carbohydr. Res., 455, 39-44 .
[Bibi 2018] Bibi, T.; Ali, M.; Rashid, N.; Muhammad, M.A.; Akhtar, M. Enhancement of gene expression in Escherichia coli and characterization of highly stable ATP-dependent glucokinase from Pyrobaculum calidifontis (2018), Extremophiles, 22, 247-257 .
[Zak 2019] Zak, K.M.; Kalilska, M.; Wator, E.; Kuska, K.; Krutyholowa, R.; Dubin, G.; Popowicz, G.M.; Grudnik, P. Crystal structure of Kluyveromyces lactis glucokinase (KlGlk1) (2019), Int. J. Mol. Sci., 20, 4821 .